MNXR182584: Hexokinase

Reaction: aldehydo-D-glucose (MNXM1364062) + H(+) (MNXM1) + ATP (MNXM3) = ADP (MNXM40333) + D-Allose 6-phosphate (MNXM729665)
Mass and charge balanced.
Compounds:
- aldehydo-D-glucose (MNXM1364062; chebi:42758), C6H12O6, charge 0, SMILES O=C[C@H](O)[C@@H](O)[C@H](O)[C@H](O)CO
- H(+) (MNXM1; mnx:PROTON), H, charge 1, SMILES [H+]
- ATP (MNXM3; chebi:30616), C10H12N5O13P3, charge -4, SMILES NC1=NC=NC2=C1N=CN2[C@@H]1O[C@H](COP(=O)([O-])OP(=O)([O-])OP(=O)([O-])[O-])[C@@H](O)[C@H]1O
- ADP (MNXM40333; chebi:456216), C10H12N5O10P2, charge -3, SMILES NC1=NC=NC2=C1N=CN2[C@@H]1O[C@H](COP(=O)([O-])OP(=O)([O-])[O-])[C@@H](O)[C@H]1O
- D-Allose 6-phosphate (MNXM729665; keggC:C02962), C6H13O9P, charge 0, SMILES O=P(O)(O)OC[C@H]1OC(O)[C@H](O)[C@H](O)[C@@H]1O
EC numbers: 2.7.1.1 (hexokinase)

The same reaction in each source database:
- ModelSEED rxn38881 (Hexokinase; Glucokinase; HEXOKINASE-RXN.c.chlamyexp.D-Glucose; Hexokinase type IV): ATP + D-Glucose = ADP + H+ + D-Hexose 6-phosphate
